EC 6.2.1, Acid--thiol ligases (SABIO-RK enzyme)
Class: Ligases > Forming carbon-sulfur bonds > Acid--thiol ligases

Reactions measured:
- ADP + Phosphate + 3-Hydroxypropanoyl-CoA <-> ATP + Coenzyme A + 3-Hydroxypropanoate
- ATP + Coenzyme A + 2,4-Dichlorobenzoate <-> Diphosphate + AMP + 2,4-Dichlorobenzoyl-CoA
- ATP + Coenzyme A + Benzoyl acetate <-> Diphosphate + AMP + Benzoyl acetyl-CoA
- ATP + Coenzyme A + Cyclohexane-1-carboxylate <-> Diphosphate + AMP + Cyclohexane-1-carboxyl-CoA
- ATP + Coenzyme A + Perillic acid <-> ADP + Phosphate + H2O + Perillyl-CoA
- ATP + Coenzyme A + Perillic acid <-> H2O + Diphosphate + AMP + Perillyl-CoA
- ATP + Coenzyme A + (3R)-3-Isopropenyl-6-oxoheptanoate <-> ADP + Phosphate + H2O + (3R)-3-Isopropenyl-6-oxoheptanoyl-CoA
- (3S)-3-Isopropenyl-6-oxoheptanoate <-> (3S)-3-Isopropenyl-6-oxoheptanoyl-CoA
- ATP + Coenzyme A + cis-2-Methyl-5-isopropylhexa-2,5-dienoic acid <-> Phosphate + AMP + cis-2-Methyl-5-isopropylhexa-2,5-dienoyl-CoA
- ATP + Coenzyme A + trans-2-Methyl-5-isopropylhexa-2,5-dienoic acid <-> Phosphate + AMP + trans-2-Methyl-5-isopropylhexa-2,5-dienoyl-CoA
- ATP + Coenzyme A + (3R)-3-Isopropenyl-6-oxoheptanoate <-> H2O + Diphosphate + AMP + (3R)-3-Isopropenyl-6-oxoheptanoyl-CoA
- ATP + Coenzyme A + Pseudoecgonine <-> AMP + Pseudoecgonyl-CoA
- ATP + Coenzyme A + (15Z)-12-Oxophyto-10,15-dienoate <-> Diphosphate + AMP + 12-Oxo-10,15(Z)-phytodienoyl-CoA
- ATP + Coenzyme A + 8-[(1R,2R)-3-Oxo-2-{(Z)-pent-2-enyl}cyclopentyl]octanoate <-> Diphosphate + AMP + 8-[(1R,2R)-3-Oxo-2-{(Z)-pent-2-enyl}cyclopentyl]octanoyl-CoA
- ATP + Coenzyme A + 3-Oxo-2-(2'-pentenyl)-cyclopentane-1-hexanoic acid <-> Diphosphate + AMP + 3-Oxo-2-(2'-pentenyl)-cyclopentane-1-hexanoyl-CoA
- ATP + Coenzyme A + Hexanoate <-> Diphosphate + AMP + Hexanoyl-CoA
- ATP + Coenzyme A + Nonanoate <-> Diphosphate + AMP + Nonanoyl-CoA
- ATP + Coenzyme A + Myristic acid <-> Diphosphate + AMP + Myristoyl-CoA
- ATP + Coenzyme A + 4-Oxo-5S-(2Z)-2-penten-1-yl-2-cyclopentene-1-hexanoic acid <-> Diphosphate + AMP + 4-Oxo-5S-(2Z)-2-penten-1-yl-2-cyclopentene-1-hexanoyl-CoA
- ATP + Coenzyme A + 3-Oxo-2-(2'-pentenyl)-cyclopentane-1-octanoic acid <-> Diphosphate + AMP + 3-Oxo-2-(2'-pentenyl)-cyclopentane-1-octanoyl-CoA
- ATP + Coenzyme A + Sinapate <-> Diphosphate + AMP + Sinapoyl-CoA
- ATP + Coenzyme A + IC-asc-C9 <-> Diphosphate + AMP + IC-asc-C9-CoA